EC 6.3.2.B23: 3-formyl-tyrosine ligase (BRENDA)
Reaction: ATP + 3-formyl-L-tyrosine + L-threonine = 3-formyl-L-tyrosyl-L-threonine + ADP + phosphate
Class: Ligases > Forming carbon-nitrogen bonds > Acid—amino-acid ligases (peptide synthases)
Synonyms: FtyB

Protein in Pseudoalteromonas tunicata: studied in [Blasiak 2010]
Natural substrates and products in Pseudoalteromonas tunicata: ATP + 3-formyl-L-tyrosine + L-threonine -> 3-formyl-L-tyrosyl-L-threonine + ADP + phosphate (product: enzyme ligates L-Thr and 3-formyl-L-tyrosine in an ATP-dependent fashion to produce 3-formyl-L-tyrosyl-L-threonine) [Blasiak 2010]
Cloning in Pseudoalteromonas tunicata: expression in Escherichia coli [Blasiak 2010]
Names used in Pseudoalteromonas tunicata: FtyB [Blasiak 2010]

References:
[Blasiak 2010] Blasiak, L.; Clardy, J. Discovery of 3-formyl-tyrosine metabolites from Pseudoalteromonas tunicata through heterologous expression (2010), J. Am. Chem. Soc., 132, 926-927.